2-(2,6-dimethyl-4-(3-(4-(methylthio)phenyl)-3-oxo-1-propenyl)phenoxyl)-2-methylpropanoic acid
Homo sapiens, Comparative Toxicogenomics Database, MeSH C585906

Interactions in context:
- 2-(2,6-dimethyl-4-(3-(4-(methylthio)phenyl)-3-oxo-1-propenyl)phenoxyl)-2-methylpropanoic acid affects the reaction [[osteum co-treated with Palmitic Acid co-treated with Glucose co-treated with INS protein co-treated with TNF protein co-treated with IL1B protein co-treated with TNF protein] results in decreased expression of ACADSB mRNA] (PMID 32613381)
- 2-(2,6-dimethyl-4-(3-(4-(methylthio)phenyl)-3-oxo-1-propenyl)phenoxyl)-2-methylpropanoic acid inhibits the reaction [TGFB1 protein results in increased expression of ACTA2 mRNA] (PMID 32613381)
- 2-(2,6-dimethyl-4-(3-(4-(methylthio)phenyl)-3-oxo-1-propenyl)phenoxyl)-2-methylpropanoic acid inhibits the reaction [[osteum co-treated with Palmitic Acid co-treated with Glucose co-treated with INS protein co-treated with TNF protein co-treated with IL1B protein co-treated with TNF protein] results in increased secretion of CCL2 protein] (PMID 32613381)
- 2-(2,6-dimethyl-4-(3-(4-(methylthio)phenyl)-3-oxo-1-propenyl)phenoxyl)-2-methylpropanoic acid inhibits the reaction [[osteum co-treated with Palmitic Acid co-treated with Glucose co-treated with INS protein co-treated with TNF protein co-treated with IL1B protein co-treated with TNF protein] results in decreased expression of CD36 mRNA] (PMID 32613381)
- 2-(2,6-dimethyl-4-(3-(4-(methylthio)phenyl)-3-oxo-1-propenyl)phenoxyl)-2-methylpropanoic acid inhibits the reaction [TGFB1 protein results in increased expression of COL1A1 mRNA] (PMID 32613381)
- 2-(2,6-dimethyl-4-(3-(4-(methylthio)phenyl)-3-oxo-1-propenyl)phenoxyl)-2-methylpropanoic acid affects the reaction [[osteum co-treated with Palmitic Acid co-treated with Glucose co-treated with INS protein co-treated with TNF protein co-treated with IL1B protein co-treated with TNF protein] affects the expression of CPT1A mRNA] (PMID 32613381)
- 2-(2,6-dimethyl-4-(3-(4-(methylthio)phenyl)-3-oxo-1-propenyl)phenoxyl)-2-methylpropanoic acid inhibits the reaction [[osteum co-treated with Palmitic Acid co-treated with Glucose co-treated with INS protein co-treated with TNF protein co-treated with IL1B protein co-treated with TNF protein] results in increased secretion of CXCL5 protein] (PMID 32613381)
- 2-(2,6-dimethyl-4-(3-(4-(methylthio)phenyl)-3-oxo-1-propenyl)phenoxyl)-2-methylpropanoic acid affects the reaction [[osteum co-treated with Palmitic Acid co-treated with Glucose co-treated with INS protein co-treated with TNF protein co-treated with IL1B protein co-treated with TNF protein] affects the expression of ELOVL6 mRNA] (PMID 32613381)
- 2-(2,6-dimethyl-4-(3-(4-(methylthio)phenyl)-3-oxo-1-propenyl)phenoxyl)-2-methylpropanoic acid affects the reaction [[osteum co-treated with Palmitic Acid co-treated with Glucose co-treated with INS protein co-treated with TNF protein co-treated with IL1B protein co-treated with TNF protein] affects the expression of SCD mRNA] (PMID 32613381)
- [2-(2,6-dimethyl-4-(3-(4-(methylthio)phenyl)-3-oxo-1-propenyl)phenoxyl)-2-methylpropanoic acid co-treated with TGFB1 protein] results in decreased expression of LOXL2 mRNA (PMID 32613381)

Effects on cell and tissue processes:
- 2-(2,6-dimethyl-4-(3-(4-(methylthio)phenyl)-3-oxo-1-propenyl)phenoxyl)-2-methylpropanoic acid inhibits the reaction [[[osteum co-treated with Palmitic Acid co-treated with Glucose co-treated with INS protein co-treated with TNF protein co-treated with IL1B protein co-treated with TNF protein] affects lipid metabolic process] which results in increased abundance of Lipids], in Hepatocytes, Cells, Cultured, Intracellular Space (PMID 32613381)
- 2-(2,6-dimethyl-4-(3-(4-(methylthio)phenyl)-3-oxo-1-propenyl)phenoxyl)-2-methylpropanoic acid inhibits the reaction [[[osteum co-treated with Palmitic Acid co-treated with Glucose co-treated with INS protein co-treated with TNF protein co-treated with IL1B protein co-treated with TNF protein] affects lipid metabolic process] which results in increased abundance of Lipids], in Foreskin, Stem Cells, Hepatocytes, Cells, Cultured, Intracellular Space (PMID 32613381)
